Curated chemical-gene interactions, Comparative Toxicogenomics Database
Organism: Vipera berus

Effects on cell and tissue processes:
- the compound results in decreased phospholipase A2 activity (PMID 27571102)

Compound: varespladib (MeSH C117948)
